Automatic matches of the figure's words to Homo sapiens gene names (unchecked): NCOR2, RUNX1, SUMO1, SOX6, CBX4, PML, HNRNPH2, PIAS4, SUMO3, MATR3, TARDBP, PIAS2, HNRNPF, TCERG1, CHD3, HNRNPUL1, PCBP2, ATN1, NAB2, NXF2, NXF2B, SOX10, RAD54L2

Caption: Ingenuity Pathway Analysis (IPA) was performed with proteins where SUMO3 conjugation was 2- or more fold up-regulated in any gel slice. The most significant pathway identified by IPA covers proteins playing key roles in post-translational protein modifications, gene expression and cell cycle control.
Paper: Analysis of oxygen/glucose-deprivation-induced changes in SUMO3 conjugation using SILAC-based quantitative proteomics. Wei Yang, et al. J Proteome Res. ;11(2):1108-1117. PMC3628696, F5
Pathway figure: Ingenuity Pathway Analysis (IPA) was performed with proteins where SUMO3 conjugation was 2- or more fold up-regulated in any gel slice
